# EHMT2 (euchromatic histone lysine methyltransferase 2)

Organism: Homo sapiens
Source: PhosphoSitePlus regulatory sites

Modified sites with a known effect (7):
- S211 phosphorylation: EIQHFRMsDDVHSLG | function: molecular association, regulation; intracellular localization | process: DNA repair, induced | protein binding: H3 (induced); RPA1 (induced) | note: recruitment to chromatin | PMID 28698370
- K288 sumoylation: ERVDSDSkSEVEALT | function: molecular association, regulation; intracellular localization | process: cell cycle regulation; cell growth, induced; transcription, induced | protein binding: PCAF (induced) | note: SUMOylated G9a is recruited to E2F1 target gene promoters, EHMT2 is an activator of proliferation and E2F1-target gene expression | PMID 30867409
- K361 sumoylation: KPSRKRRkREPPRAK | function: molecular association, regulation; intracellular localization | process: cell cycle regulation; cell growth, induced; transcription, induced | protein binding: PCAF (induced) | note: SUMOylated G9a is recruited to E2F1 target gene promoters, EHMT2 is an activator of proliferation and E2F1-target gene expression | PMID 30867409
- K465 sumoylation: GCNAAILkRETMRPS | function: molecular association, regulation; intracellular localization | process: cell cycle regulation; cell growth, induced; transcription, induced | protein binding: PCAF (induced) | note: SUMOylated G9a is recruited to E2F1 target gene promoters, EHMT2 is an activator of proliferation and E2F1-target gene expression | PMID 30867409
- T555 phosphorylation: IPRGDGVtPPAGTAA | process: transcription, inhibited | PMID 32611815
- S569 phosphorylation: APAPPPLsQDVPGRA | function: intracellular localization | process: DNA repair, induced | note: recruitment to DNA breaks | PMID 29192276
- K1008 sumoylation: RLLQEFNkIEPPLIF | function: molecular association, regulation; intracellular localization | process: cell cycle regulation; cell growth, induced; transcription, induced | protein binding: PCAF (induced) | note: SUMOylated G9a is recruited to E2F1 target gene promoters, EHMT2 is an activator of proliferation and E2F1-target gene expression | PMID 30867409

Protein type: Amino Acid Metabolism - lysine degradation; EC 2.1.1.43; METHYLTRANSFERASE; Methyltransferase; Methyltransferase, protein lysine
UniProt: Q96KQ7
